Membrane protein insertase YidC (yidC, b3705, UniProt P25714)

Organism: Escherichia coli K-12 MG1655
General function: protein insertion into membrane
Specific function: Inner membrane protein required for the insertion and/or proper folding and/or complex formation of integral inner membrane proteins. Involved in integration of membrane proteins that insert dependently and independently of the Sec translocase complex, as well as at least 2 lipoproteins. Its own insertion requires SRP and is Sec translocase-dependent. Essential for the integration of Sec-dependent subunit a of the F(0)ATP synthase, FtsQ and SecE proteins and for Sec-independent subunit c of the F(0)ATP synthase, M13 phage procoat and the N-terminus of leader peptidase Lep. Probably interacts directly with Sec-independent substrates. Sec-dependent protein FtsQ interacts first with SecY then subsequently with YidC. Sec-dependent LacY and MalF require YidC to acquire tertiary structure and stability, a chaperone-like function, but not for membrane insertion. Stable maltose transport copmplex formation (MalFGK(2)) also requires YidC. Partially complements a Streptococcus mutans yidC2 disruption mutant.

Gene Ontology
Function: integral component of membrane; integral component of plasma membrane; membrane insertase activity; plasma membrane; protein complex assembly; protein folding; protein homooligomerization; protein insertion into membrane